Organism: Mus musculus
Source: PhosphoSitePlus regulatory sites

Modified sites with a known effect (1):
- T1044 phosphorylation: GGVSKVKtPTAPAPP | function: molecular association, regulation; intracellular localization | process: autophagy, induced; transcription, induced | protein binding: PPAR-alpha (induced) | PMID 32042044

Protein: Kdm6b (KDM1 lysine (K)-specific demethylase 6B)
Protein type: DEMETHYLASE; Demethylase; EC 1.14.11.-; Oxidoreductase
UniProt: Q5NCY0
